Type: chemical
Organism: Homo sapiens

Targets:
- [this chemical] down-regulates the activity of CHEK1 by chemical inhibition. PMID 33261142

Regulator: LY2603618
Identifier: CID:11955855